RAVER1 (ribonucleoprotein, PTB-binding 1)
Signalling relations curated in SPIKE. Organism: Homo sapiens.

Upstream: ATM regulates (effect not stated) RAVER1 by phosphorylation [Olsen 2010, PMID 20068231]
Upstream: PRKDC regulates (effect not stated) RAVER1 by phosphorylation [Olsen 2010, PMID 20068231]
Upstream: ATR regulates (effect not stated) RAVER1 by phosphorylation [Olsen 2010, PMID 20068231]
Interacts with: TOB1 [PMID 18377426]